Ortholog: small toxic protein TisB
KEGG ortholog K19148
Symbol: tisB

Genes in model organisms
- Escherichia coli K-12 MG1655: tisB
